Pathway: L-methionine biosynthesis via de novo pathway
Organism: Mesembryanthemum crystallinum (Common ice plant) (Cryophytum crystallinum)

Class: Amino-acid biosynthesis

Sub-pathway: L-methionine from L-homocysteine (MetE route)
Step 1 of 1: 5-methyltetrahydropteroyltriglutamate--homocysteine methyltransferase, gene METE, UniProt P93263, EC 2.1.1.14
  5-methyltetrahydropteroyltri-L-glutamate + L-homocysteine = tetrahydropteroyltri-L-glutamate + L-methionine [RHEA:21196]
  Cofactors: Zn(2+)
  Location: Cytoplasm
